# Oligosaccharyltransferase OSTC-III

Organism: Canis lupus familiaris
Source: CORUM
Purification: mass spectrometry studies of complexes; cosedimentation in solution; blue native page
Reference: PMID 15835887

Oligosaccharyltransferase (OST) catalyzes the cotranslational transfer of high-mannose sugars to nascent polypeptides during N-linked glycosylation in the rough endoplasmic reticulum lumen.

Subunits (11):
- RPN1 (ribophorin I): Dolichyl-diphosphooligosaccharide--protein glycosyltransferase subunit 1
- SEC61A1 (SEC61 translocon subunit alpha 1): Protein transport protein Sec61 subunit alpha isoform 1
- DAD1 (defender against cell death 1): Dolichyl-diphosphooligosaccharide--protein glycosyltransferase subunit DAD1
- OSTC (oligosaccharyltransferase complex non-catalytic subunit): Oligosaccharyltransferase complex subunit OSTC
- RPN2 (ribophorin II): Dolichyl-diphosphooligosaccharide--protein glycosyltransferase subunit 2
- KRTCAP2 (keratinocyte associated protein 2): Keratinocyte-associated protein 2
- STT3A (STT3 oligosaccharyltransferase complex catalytic subunit A): Dolichyl-diphosphooligosaccharide--protein glycosyltransferase subunit STT3A
- DDOST (dolichyl-diphosphooligosaccharide--protein glycosyltransferase non-catalytic subunit): Dolichyl-diphosphooligosaccharide--protein glycosyltransferase 48 kDa subunit
- SSR1 (signal sequence receptor subunit 1): Translocon-associated protein subunit alpha
- SEC61B (SEC61 translocon subunit beta): Protein transport protein Sec61 subunit beta
- SSR3 (signal sequence receptor subunit 3): Signal sequence receptor subunit 3

Functions: protein N-linked glycosylation; endoplasmic reticulum
